EC 1.14.14.13: 4-(gamma-L-glutamylamino)butanoyl-[BtrI acyl-carrier protein] monooxygenase (BRENDA)
Reaction: 4-(gamma-L-glutamylamino)butanoyl-[BtrI acyl-carrier protein] + FMNH2 + O2 = 4-(gamma-L-glutamylamino)-(2S)-2-hydroxybutanoyl-[BtrI acyl-carrier protein] + FMN + H2O
Class: Oxidoreductases > Acting on paired donors, with incorporation or reduction of molecular oxygen > With reduced flavin or flavoprotein as one donor, and incorporation of one atom of oxygen into the other donor
Synonyms: btrO
KEGG pathways: Biosynthesis of secondary metabolites
MetaCyc pathways: butirosin biosynthesis

Protein:
- btrO (Q4H4E5) (putative); Niallia circulans [Li 2005]

Substrates and products:
- no substrates: butanoate, butanoyl-CoA, L-glutamate, L-aspartate, gamma-aminobutanoate, and L-ornithine; Niallia circulans [Li 2005]
- 4-(L-gamma-glutamylamino)butanoyl-[BtrI acyl-carrier protein] + FMNH2 + O2 -> 4-(L-gamma-glutamylamino)-(2S)-2-hydroxybutanoyl-[BtrI acyl-carrier protein] + FMN + H2O (presence of FMN and O2 are required); Niallia circulans [Li 2005]
- butanoyl-[BtrI acyl-carrier protein] + FMNH2 + O2 -> (2S)-2-hydroxybutanoyl-[BtrI acyl-carrier protein] + FMN + H2O; Niallia circulans [Li 2005]
- octanoyl-[BtrI acyl-carrier protein] + FMNH2 + O2 -> (2S)-2-hydroxyoctanoyl-[BtrI acyl-carrier protein] + FMN + H2O; Niallia circulans [Li 2005]

Cofactors:
- no cofactor: FAD; Niallia circulans [Li 2005]
- FMN; Niallia circulans [Li 2005]

Function:
- physiological function (involved in biosynthesis of the aminoglycoside antibiotic butirosin); Niallia circulans [Li 2005]

Subunits:
- x * 38700, calculated, x * 40000, SDS-PAGE of recombinant His-tagged protein; Niallia circulans [Li 2005]

Molecular weight:
- 38700 Da (x * 38700, calculated, x * 40000, SDS-PAGE of recombinant His-tagged protein); Niallia circulans [Li 2005]
- 40000 Da (x * 38700, calculated, x * 40000, SDS-PAGE of recombinant His-tagged protein); Niallia circulans [Li 2005]

Cloning:
- expression in Escherichia coli; Niallia circulans [Li 2005]

Names used:
- btrO; Niallia circulans [Li 2005]

References:
[Li 2005] Li, Y.; Llewellyn, N.M.; Giri, R.; Huang, F.; Spencer, J.B. Biosynthesis of the unique amino acid side chain of butirosin: possible protective-group chemistry in an acyl carrier protein-mediated pathway (2005), Chem. Biol., 12, 665-675.